Candidate Homo sapiens genes, from OCR of the figure and alias matching: BDNF, NACA, TLR4

Caption: Moderate acute intermittent hypoxia (mAIH) triggers serotonin (5-HT) release on/near phrenic motor neurons. Activation of phrenic 5-HT type 2 receptors initiates downstream signaling, leading to phosphorylation of ERK 1/2 MAPK and subsequent BDNF protein synthesis. Activation of TrKB signaling by BDNF propagates the cascade to enhance synaptic efficacy and increase in excitatory respiratory drive onto phrenic motor neurons. This enhanced excitatory drive manifests itself as long-lasting enhancement of phrenic motor output (i.e., pLTF). In the proposed model, morphine is metabolized into morphine-3-glucuronide (M3G), morphine-6-glucuronide (M6G) and other metabolites. M3G binds to the microglial TLR4-MD-2 complex, initiating an innate immune response that involves p38 MAPK phosphorylation/activation and downstream pro-inflammatory gene expression/cytokine production. Pro-inflammatory cytokines consequently activate downstream signaling within the phrenic motor pool that inhibit mAIH-induced plasticity of phrenic motor neuronal synapses (e.g. pLTF). Pro-inflammatory cascades may inhibit pLTF by acting at multiple sites: they may negatively regulate 5-HT2 signaling at the level of MEK and/or at the ERK 1/2 activation loop. Inhibition of TLR4 signaling prior to morphine delivery permits 5-HT2-mediated MEK-ERK1/2 signaling, leaving mAIH-induced pLTF unperturbed. Broken lines: undefined inhibitory feedback site at or below MEK level. Broken arrows: hypothesized pathway with unknown precise mechanism in the proposed model. TLR4-MD2 complex: Toll-like receptor 4 (TLR4)–myeloid differentiation factor 2 (MD2) complex; P-p38 MAPK: phosphorylated p38 MAPK. Adapted and modified from .
Paper: Acute morphine blocks spinal respiratory motor plasticity via long- latency mechanisms that require toll-like receptor 4 signaling. Arash Tadjalli, et al. J Physiol. ;599(15):3771-3797. PMC8437142, F10
Pathway figure: Morphine-induced inhibition of moderate acute intermittent hypoxia-induced phrenic long-term facilitation (pLTF)
